SO3494 regulon
Shewanella sp W3-18-1, RegPrecise 3

Biological process: Multidrug resistance
Regulator family: TetR
Regulator locus tag: Sputw3181_1219
Regulog: SO3494 - Shewanellaceae
Regulator type: Transcription factor
Regulation mode: repressor
Size: 3 genes in 2 operons
Method: comparative genomics reconstruction; positions are relative to the first gene's start codon

Regulated operons:
Operon mexE-mexF
  Sites: TTAATACCAGTCGGTACATA at -170 (score 5.9); TTTTTACCAGTCGGTATTTA at -97 (score 6)
  mexE (Sputw3181_1220): RND multidrug efflux membrane fusion protein MexE
  mexF (Sputw3181_1221): Acriflavin resistance protein
Operon SO3494
  Sites: TAAATACCGACTGGTAAAAA at -339 (score 6); TATGTACCGACTGGTATTAA at -266 (score 5.9)
  SO3494 (Sputw3181_1219): Transcriptional regulator, TetR family
